Type: complex
Organism: Homo sapiens

Targets:
- [this complex] up-regulates Microtubule_polimerization (phenotype) (indirect). PMID 34782749

Regulator: Tubulin polyglutamylase complex
Identifier: SIGNOR-C621
Members: TPGS2, TTLL1, TPGS1, LRRC49, NICN1